A drug

Properties:
- Formula: C13H18Cl2N2O2. HCl
- Exact mass: 340.0512
- Mol weight: 341.66

Efficacy:
- Antineoplastic, Alkylating agent

Diseases:
- Multiple myeloma

Targets:
- DNA

Interactions:
- Drug interaction

Class:
- Antineoplastic
- DG01677  Alkylating agent
- DG01678  Nitrogen mustard analog

The drug described above: Melphalan hydrochloride
KEGG drug D08173
Also called: Alkeran (TN); Evomela (TN)

Classification:
- Anatomical Therapeutic Chemical (ATC) classification > L ANTINEOPLASTIC AND IMMUNOMODULATING AGENTS > L01 ANTINEOPLASTIC AGENTS > L01A ALKYLATING AGENTS > L01AA Nitrogen mustard analogues > L01AA03 Melphalan
- USP drug classification > Antineoplastics > Alkylating Agents > Nitrogen Mustards > Melphalan
- Drug groups > Antineoplastic > DG01677  Alkylating agent > DG01678  Nitrogen mustard analog > DG00676  Melphalan
- New drug approvals in Europe [br08329.html] > European public assessment reports (EPAR) authorised medicine

Comment:
- Nitrogen mustard analogs
- ATC code: L01AA03
- Chemical structure group: DG00676
- Product (DG00676): D00369<JP> D08173<US>

Cross-references:
- CAS: 3223-07-2
- PubChem: 96024863
- LigandBox: D08173
- J-GLOBAL: J244.776B
